# Pseudomonas aeruginosa infection
KEGG disease H01441
Category: Bacterial infectious disease

Pseudomonas aeruginosa is a leading cause of nosocomial bloodstream infections, ranking third among gram-negative bacteria, after Escherichia coli and Klebsiella species. Intrinsic resistance has been traditionally attributed to the low permeability of cellular envelopes together with the presence of chromosomally-encoded detoxification systems such as multidrug efflux pumps or antibiotic inactivating enzymes. Some strains acquire increased resistance via the horizontal transfer of resistance determinants and mutations in chromosomal genes.

## Pathogens
Pseudomonas aeruginosa

## Classification
Human diseases in ICD-11 classification > 01 Certain infectious or parasitic diseases > Other bacterial diseases > 1C41  Bacterial infection of unspecified site
Human diseases in ICD-11 classification > 12 Diseases of the respiratory system > Lung infections > CA40  Pneumonia
Genome-based classification of infectious diseases > Bacterial infections > Infections caused by other gamma proteobacteria

## Cross-references
ICD-11: 1C41 CA40.05
MeSH: D011552

## References
Henrichfreise B et al. Resistance mechanisms of multiresistant Pseudomonas aeruginosa strains from Germany and correlation with hypermutation. Antimicrob Agents Chemother 51:4062-70 (2007) doi:10.1128/AAC.00148-07
Alvarez-Ortega C et al. The intrinsic resistome of Pseudomonas aeruginosa to beta-lactams. Virulence 2:144-6 (2011) doi:10.4161/viru.2.2.15014
El Amari EB et al. Influence of previous exposure to antibiotic therapy on the susceptibility pattern of Pseudomonas aeruginosa bacteremic isolates. Clin Infect Dis 33:1859-64 (2001) doi:10.1086/324346
